A KEGG ortholog group

Functional classification
  KEGG Orthology (KO) > Brite Hierarchies > Protein families: genetic information processing > Transcription machinery
  Transcription machinery > Eukaryotic type > RNA polymerase II system > Other transcription-related factors > 7SK RNP complex

The ortholog described above: 7SK snRNA methylphosphate capping enzyme
KEGG ortholog K15190
Symbol: MEPCE, BCDIN3
EC: 2.1.1.-

Genes in model organisms
  Homo sapiens (human): MEPCE
  Mus musculus (house mouse): Mepce
  Drosophila melanogaster (fruit fly): CG1239, bin3
  Caenorhabditis elegans (nematode): Y17G7B.18
  Arabidopsis thaliana (thale cress): AT5G51130
  Rattus norvegicus (rat): Mepce
  Danio rerio (zebrafish): mepceb, mepcea
  Schizosaccharomyces pombe (fission yeast): bmc1
  Oryza sativa japonica (Japanese rice): 4346188

References
  Barboric M et al. 7SK snRNP/P-TEFb couples transcription elongation with alternative splicing and is essential for vertebrate development. Proc Natl Acad Sci U S A 106:7798-803 (2009) doi:10.1073/pnas.0903188106
  Jeronimo C et al. Systematic analysis of the protein interaction network for the human transcription machinery reveals the identity of the 7SK capping enzyme. Mol Cell 27:262-74 (2007) doi:10.1016/j.molcel.2007.06.027
